K-12 lipopolysaccharide
Danio rerio, Comparative Toxicogenomics Database, MeSH C114999

Interactions in context:
- [K-12 lipopolysaccharide co-treated with Cuprizone] results in increased expression of CCL20B mRNA (PMID 30661753)
- [K-12 lipopolysaccharide co-treated with Cuprizone] results in increased expression of IL10 mRNA (PMID 30661753)
- [K-12 lipopolysaccharide co-treated with Cuprizone] results in increased expression of IL17A/F1 mRNA (PMID 30661753)
- [K-12 lipopolysaccharide co-treated with Cuprizone] results in increased expression of IL1B mRNA (PMID 30661753)
- [K-12 lipopolysaccharide co-treated with Cuprizone] results in decreased expression of MPZ mRNA (PMID 30661753)
- [K-12 lipopolysaccharide co-treated with Cuprizone] results in increased expression of NOS2A mRNA (PMID 30661753)
- Linuron promotes the reaction [[K-12 lipopolysaccharide co-treated with Cuprizone] results in increased expression of NOS2A mRNA] (PMID 30661753)
- methyl carbamate promotes the reaction [[K-12 lipopolysaccharide co-treated with Cuprizone] results in increased expression of NOS2A mRNA] (PMID 30661753)
- naphthalene promotes the reaction [[K-12 lipopolysaccharide co-treated with Cuprizone] results in increased expression of NOS2A mRNA] (PMID 30661753)
- perfluoro-n-nonanoic acid promotes the reaction [[K-12 lipopolysaccharide co-treated with Cuprizone] results in increased expression of NOS2A mRNA] (PMID 30661753)
- vinclozolin promotes the reaction [[K-12 lipopolysaccharide co-treated with Cuprizone] results in increased expression of NOS2A mRNA] (PMID 30661753)
